Curated chemical-gene interactions, Comparative Toxicogenomics Database
Organism: Homo sapiens

Interactions in context:
- the compound inhibits the reaction [[Dexamethasone co-treated with Rosiglitazone co-treated with 1-Methyl-3-isobutylxanthine co-treated with INS protein] results in increased expression of and results in increased secretion of ADIPOQ protein] (PMID 29782964)
- [Omite co-treated with Diphenylamine co-treated with phosalone co-treated with Captan co-treated with the compound] results in increased expression of CYP3A4 mRNA (PMID 25028461)
- the compound inhibits the reaction [[Dexamethasone co-treated with Rosiglitazone co-treated with 1-Methyl-3-isobutylxanthine co-treated with INS protein] results in increased expression of FABP4 protein] (PMID 29782964)
- [Omite co-treated with Diphenylamine co-treated with phosalone co-treated with Captan co-treated with the compound] results in increased activity of NR1I2 protein (PMID 25028461)
- the compound inhibits the reaction [Hydrocortisone results in increased activity of NR3C1 protein] (PMID 26647222)

Compound: N-dichlorofluoromethylthio-N',N'-dimethyl-N-p-tolylsulfamide (MeSH C070021)
